Multifunctional CCA protein (cca, PA0584); also called CCA-adding enzyme, tRNA CCA-pyrophosphorylase, tRNA adenylyl-/cytidylyl-transferase, tRNA nucleotidyltransferase, tRNA-NT, 2'-nucleotidase, 2',3'-cyclic phosphodiesterase, Phosphatase

Organism: Pseudomonas aeruginosa PAO1
Location: Cytoplasmic
General function: Involved in RNA binding
Specific function: Catalyzes the addition and repair of the essential 3'- terminal CCA sequence in tRNAs without using a nucleic acid template. Adds these three nucleotides in the order of C, C, and A to the tRNA nucleotide-73, using CTP and ATP as substrates and producing inorganic pyrophosphate. Also shows highest phosphatase activity in the presence of Ni(2+) and hydrolyzes pyrophosphate, canonical 5'-nucleoside tri- and diphosphates, NADP, and 2'-AMP with the production of Pi. Displays a metal-independent phosphodiesterase activity toward 2',3'-cAMP, 2',3'-cGMP, and 2',3'-cCMP. Without metal or in the presence of Mg(2+), this protein hydrolyzes 2',3'-cyclic substrates with the formation of 2'-nucleotides, whereas in the presence of Ni(2+), it also produces some 3'-nucleotides. These phosphohydrolase activities are probably involved in the repair of the tRNA 3'-CCA terminus degraded by intracellular RNases

Reactions
tRNA precursor + 2 Cytidine triphosphate + Adenosine triphosphate <=> tRNA with a 3' CCA end + 3 Pyrophosphate
tRNA precursor + Cytidine triphosphate <=> tRNA with a 3' cytidine + Pyrophosphate
tRNA with a 3' cytidine + Cytidine triphosphate <=> tRNA with a 3' CC end + Pyrophosphate
tRNA with a 3' CC end + Adenosine triphosphate <=> tRNA with a 3' CCA end + Pyrophosphate
tRNA precursor + 2 Cytidine triphosphate + Adenosine triphosphate + tRNA with a 3' cytidine + tRNA with a 3' CC end <=> tRNA with a 3' CCA end + 3 Pyrophosphate
A tRNA precursor + 2 Cytidine triphosphate + Adenosine triphosphate => a tRNA with a 3' CCA end + 3 Pyrophosphate
phosphate => Ribonucleoside-Diphosphates
Cyclic-2-3-Nucleoside-Monophosphates + Water => 3-Prime-Ribonucleoside-Monophosphates + Hydrogen ion

Metabolites
Adenosine triphosphate; Cytidine triphosphate; Pyrophosphate

Gene Ontology
Function: adenyl nucleotide binding; adenyl ribonucleotide binding; adenylyltransferase activity; ATP binding; binding; catalytic activity; nucleic acid binding; nucleoside binding; nucleotidyltransferase activity; purine nucleoside binding; RNA binding; transferase activity; transferase activity, transferring phosphorus-containing groups; tRNA adenylyltransferase activity
Process: cellular macromolecule metabolic process; macromolecule metabolic process; metabolic process; ncRNA metabolic process; RNA metabolic process; RNA processing; tRNA 3'-end processing; tRNA 3'-terminal CCA addition; tRNA metabolic process; tRNA processing